# Ada
Organism: Mus musculus
Protein name: Adenosine deaminase

Receptors in cell-cell communication lists:
- Dpp4 (Dipeptidyl peptidase 4): listed by CellTalkDB, ConnectomeDB2025, LIANA mouse consensus; inferred from the human pair; PMID 15213224
- Adora1 (Adenosine receptor A1): listed by CellTalkDB; PMID 8601428, 15983379
- Adora2b (Adenosine receptor A2b): listed by CellTalkDB; PMID 15983379